Caption: Amyloid precursor protein (APP) processing. Two proteolytic pathways, amyloidogenic and non-amyloidogenic processing, exist for APP processing. The amyloidogenic pathway involves β and γ secretases and releases N-terminal soluble APPβ fragments, and Aβ peptides in the extracellular region. The non-amyloidogenic involves α and γ secretases and releases N-terminal APPα fragments, and P3 peptides in the extracellular region. Both proteolytic pathways release APP intracellular domain (AICD) fragments intracellularly.
Paper: Amyloid Beta in Aging and Alzheimer’s Disease. Ujala Sehar, et al. Int J Mol Sci. 2022 Nov;23(21):12924. PMC9655207, F3
Pathway figure: Amyloid Beta in Aging and Alzheimer’s Disease
